RPS6KA5: innate immunity interactions
Curated in InnateDB. Organism: Homo sapiens.

RPS6KA5 physically associates with ZAK (physical association). coimmunoprecipitation, epithelial cell, embryonic kidney cell line, PMID 21988832
RPS6KA5 physically associates with ZAK (physical association). pull down, epithelial cell, embryonic kidney cell line, PMID 21988832